Nicotinamide D-ribonucleotide + Pyrophosphate = Nicotinamide + D-5-Phospho-ribosyl 1-diphosphate ( Nicotinate and Nicotinamide metabolism )
Source: INOH, through Pathway Commons. Organism: Homo sapiens.
The pairs below are inferred automatically from reactions and complexes. Any citations are for those, not for the pair itself. Where INOH names a whole class, such as kinases, every member is listed, tested or not.

Relations between its molecules:
- Each of NMN zwitterion, 5-O-phosphono-alpha-D-ribofuranosyl diphosphate is consumed under control of NAMPT.
- nicotinamide is consumed under control of NAMPT [PMID 8289818, 16783377].
- Each of NMN zwitterion, 5-O-phosphono-alpha-D-ribofuranosyl diphosphate is used to produce nicotinamide.
- nicotinamide is used to produce 5-O-phosphono-alpha-D-ribofuranosyl diphosphate, NMN zwitterion.
- NAMPT controls production of 5-O-phosphono-alpha-D-ribofuranosyl diphosphate, NMN zwitterion, nicotinamide.
- Diphosphate reacts with nicotinamide.
- NMN zwitterion reacts with 5-O-phosphono-alpha-D-ribofuranosyl diphosphate.

Genes (1): NAMPT
Small molecules (4): 5-O-phosphono-alpha-D-ribofuranosyl diphosphate; Diphosphate; NMN zwitterion; nicotinamide